Curated chemical-gene interactions, Comparative Toxicogenomics Database
Organism: Rattus norvegicus

Effects on cell and tissue processes:
- [the compound co-treated with Dinoprostone] results in decreased positive regulation of urine volume, in Cerebral Ventricles (PMID 651014)
- the compound inhibits the reaction [Dinoprostone results in increased positive regulation of urine volume], in Cerebral Ventricles (PMID 651014)
- the compound promotes the reaction [Dinoprostone results in decreased positive regulation of urine volume], in Cerebral Ventricles (PMID 651014)

Compound: Polyphloretin Phosphate (MeSH D011121)
